Organism: Homo sapiens
Source: CollecTRI
Content: signed transcription factor to target gene interactions collected from curated and text-mined resources

Targets with no sign in the literature, counted as activated by default (1):
- MICAL1 (microtubule associated monooxygenase, calponin and LIM domain containing 1): GEREDB; PMID 19881505

Transcription factor: SOX14 (SRY-box transcription factor 14)
